Relations of Homo sapiens DCAF6 in Comparative Toxicogenomics Database, through Pathway Commons
Pathway Commons computed the links between genes from records about chemicals. Many just mean that two genes share a chemical or a treatment in the cited papers.

DCAF6 has its expression controlled by NOG [PMID 27188386].
DCAF6 is affected by 14-Deoxy-11,12-didehydroandrographolide [PMID 22101062]; 17beta-hydroxy-5alpha-androstan-3-one [PMID 29581250]; 2,3,7,8-tetrachlorodibenzodioxine [PMID 17555868]; FR900359 [PMID 37730182]; aflatoxin B1 [PMID 27153756]; aristolochic acid A [PMID 33212167]; cadmium atom [PMID 23369406]; caffeine [PMID 35688186]; copper(II) sulfate [PMID 19549813]; coumarin [PMID 35688186]; cyclosporin A [PMID 20106945, 21865292, 25562108]; decabromodiphenyl ether [PMID 24834073]; dicrotophos [PMID 28302478]; dorsomorphin [PMID 27188386]; leflunomide [PMID 28988120]; paracetamol [PMID 21420995, 29067470]; phenobarbital [PMID 19159669, 23091169]; phenylmercury acetate [PMID 27188386]; quercetin [PMID 21632981]; sunitinib [PMID 31533062]; temozolomide [PMID 31758290]; valproic acid [PMID 19101580, 23179753, 27188386, 29154799].